Il7r (MGI:MGI:96562)
Organism: Mus musculus
Type: Gene Ontology causal activity model

Annotated activities:
- Il7r acts causally upstream of or within negative regulation of T cell mediated cytotoxicity [mutant phenotype: PMID 9215624]
- Il7r acts causally upstream of or within regulation of cell size [direct assay: PMID 15909309]
- Il7r acts causally upstream of or within B cell proliferation [mutant phenotype: PMID 15909309]
- Il7r acts causally upstream of or within homeostasis of number of cells (occurs in thymus; acts on population of T cell) [mutant phenotype: PMID 9215624, PMID 9215626]
- Il7r acts causally upstream of or within T cell differentiation [genetic interaction: PMID 9215624]
- Il7r acts causally upstream of or within regulation of cell size (occurs in femur) [genetic interaction: PMID 15909309]
- Il7r acts causally upstream of or within negative regulation of T cell apoptotic process [mutant phenotype: PMID 9215624]
- Il7r acts causally upstream of or within positive regulation of T cell differentiation in thymus (occurs in thymus) [mutant phenotype: PMID 9215626]
- Il7r acts causally upstream of or within positive regulation of gene expression (input Trbv13-2) [mutant phenotype: PMID 18958875]
- Il7r acts causally upstream of or within homeostasis of number of cells (occurs in spleen; acts on population of T cell) [mutant phenotype: PMID 9215624]
- Il7r acts causally upstream of or within lymph node development [mutant phenotype: PMID 12732660]
- Il7r acts causally upstream of or within T cell differentiation (occurs in spleen; results in acquisition of features of T cell) [mutant phenotype: PMID 9215624]
- Il7r acts causally upstream of or within cell morphogenesis (occurs in spleen) [genetic interaction: PMID 15909309]
- Il7r acts causally upstream of or within regulation of cell size (occurs in spleen) [genetic interaction: PMID 15909309]
- Il7r acts causally upstream of or within T cell differentiation (occurs in thymus; results in acquisition of features of T cell) [mutant phenotype: PMID 9215624]
- Il7r acts causally upstream of or within immunoglobulin production (occurs in spleen; occurs in B cell) [genetic interaction: PMID 15909309]
- Il7r acts causally upstream of or within homeostasis of number of cells (occurs in spleen; acts on population of B cell) [genetic interaction: PMID 15909309]
Other statements:
- Il7r (located in external side of plasma membrane (part of B cell; part of femur)) [direct assay: PMID 15909309]
- Il7r (located in external side of plasma membrane (part of T cell)) [direct assay: PMID 15294943]
- Il7r (located in external side of plasma membrane (part of thymocyte)) [direct assay: PMID 18958875]
- Il7r (located in external side of plasma membrane) [direct assay: PMID 19934022]
- immunoglobulin production (occurs in spleen) [genetic interaction: PMID 15909309]